Organism: Pseudomonas aeruginosa PAO1
Source: PAMDB

Proteins:
Beta-lactamase (ampC, PA4110)

Metabolites:
Water

Pathway: beta-Lactam resistance (pae00312)